# VanR regulon

Organism: Delftia acidovorans SPH-1
Source: RegPrecise 3
Regulator type: Transcription factor
Regulation mode: repressor
Size: 2 genes in 1 operons
Method: comparative genomics reconstruction; positions are relative to the first gene's start codon

Regulated operons:
- vanR-vanA. Sites: TGTATACA at -142 (score 4.9); TGTATACA at -101 (score 4.9); TGTATACA at -37 (score 4.9). Genes: vanR (Daci_1351): Transcriptional regulator for vanillate metabolism, GntR family; vanA (Daci_1352): Vanillate O-demethylase oxygenase subunit (EC 1.14.13.82).

Biological process: Vanillate utilization
Effector: Vanillate
Regulator family: GntR/Others
Regulator locus tag: Daci_1351
Regulog: VanR - Comamonadaceae
